Reaction: (2E)-decenoyl-CoA + H2O = (3S)-hydroxydecanoyl-CoA
Mass and charge balanced.
Compounds:
- (2E)-decenoyl-CoA (MNXM1104631; chebi:61406), C31H48N7O17P3S, charge -4, SMILES CCCCCCC/C=C/C(=O)SCCNC(=O)CCNC(=O)[C@H](O)C(C)(C)COP(=O)([O-])OP(=O)([O-])OC[C@H]1O[C@@H](N2C=NC3=C2N=CN=C3N)[C@H](O)[C@@H]1OP(=O)([O-])[O-]
- H2O (WATER; mnx:WATER), H2O, charge 0, SMILES [H]O[H]
- (3S)-hydroxydecanoyl-CoA (MNXM1104681; chebi:62616), C31H50N7O18P3S, charge -4, SMILES CCCCCCC[C@H](O)CC(=O)SCCNC(=O)CCNC(=O)[C@H](O)C(C)(C)COP(=O)([O-])OP(=O)([O-])OC[C@H]1O[C@@H](N2C=NC3=C2N=CN=C3N)[C@H](O)[C@@H]1OP(=O)([O-])[O-]

The same reaction in each source database:
- BiGG: Trans-Dec-2-enoyl-CoA + H2O H2O = (S)-3-Hydroxydecanoyl-CoA
- BiGG: H2O H2O + Trans-Dec-2-enoyl-CoA = (S)-3-Hydroxydecanoyl-CoA
- KEGG: (S)-Hydroxydecanoyl-CoA <=> trans-Dec-2-enoyl-CoA + H2O
- MetaCyc: (S)-3-hydroxydecanoyl-CoA <=> (2E)-dec-2-enoyl-CoA + H2O
- Rhea: (3S)-hydroxydecanoyl-CoA = (2E)-decenoyl-CoA + H2O
- SABIO-RK: (S)-3-Hydroxydecanoyl-CoA = H2O + trans-Dec-2-enoyl-CoA
- ModelSEED: (S)-Hydroxydecanoyl-CoA = H2O + (2E)-Decenoyl-CoA
- VMH: (S)-3-Hydroxydecanoyl-CoA => Water + trans-Dec-2-enoyl-CoA
- VMH: Water + trans-Dec-2-enoyl-CoA => (S)-3-Hydroxydecanoyl-CoA

Names: 3-hydroxyacyl-CoA dehydratase (3-hydroxydecanoyl-CoA); Enoyl-CoA hydratase (C10:0); 3 hydroxyacyl CoA dehydratase 3 hydroxydecanoyl CoA peroxisomal; (S)-hydroxydecanoyl-CoA hydro-lyase; (S)-Hydroxydecanoyl-CoA hydro-lyase; R04744; enoyl-CoA hydratase (C10:0); enoyl-coa hydratase (c10:0); trans-delta2-decenoyl-CoA hydratase; 3-hydroxyacyl-CoA dehydratase (3-hydroxydecanoyl-CoA), peroxisomal; ECOAH4p; R_ECOAH4m; enoyl-CoA hydratase; medium-chain-enoyl-CoA hydratase
EC numbers: 4.2.1.17 (enoyl-CoA hydratase); 4.2.1.74 (medium-chain-enoyl-CoA hydratase)
Source identifiers: BiGG ECOAH4, BiGG ECOAH4m, BiGG ECOAH4p, KEGG R04744, MetaCyc RXN-13616, Rhea 31191, SABIO-RK 4400, ModelSEED rxn03245, ModelSEED rxn19668, ModelSEED rxn34730, VMH ECOAH4, VMH r0728, VMH r0729
MetaNetX MNXR153436
